Type: peptide

Targets:
SST1 receptor [SSTR1] (agonist, full agonist; pKd 10.0; human; PMID 9650799, 10598788)
SST2 receptor [SSTR2] (agonist, full agonist; pKd 9.4; human; PMID 9650799, 10598788)
SST3 receptor [SSTR3] (agonist, full agonist; pKd 10.1; human; PMID 9650799, 10598788)
SST4 receptor [SSTR4] (agonist, full agonist; pKd 9.4; human; PMID 10598788)
SST5 receptor [SSTR5] (agonist, full agonist; pKd 10.3; human; PMID 9650799, 10598788)
SST5 receptor [Sstr5] (agonist, full agonist; pKd 10.2; mouse; PMID 10818261)

Ligand: [125I]Tyr10-CST14